Adenosylcobalamin biosynthesis in Sinorhizobium sp

Class: Cofactor biosynthesis

Member: Threonine-phosphate decarboxylase, gene cobC, UniProt P21633, EC 4.1.1.81
  O-phospho-L-threonine + H(+) = (R)-1-aminopropan-2-yl phosphate + CO2 [RHEA:11492]
  Cofactors: pyridoxal 5'-phosphate
  Location: Cytoplasm
  Function: Decarboxylates L-threonine-O-3-phosphate to yield (R)-1-amino-2-propanol O-2-phosphate, the precursor for the linkage between the nucleotide loop and the corrin ring in cobalamin.
Member: Cobalamin biosynthesis protein CobD, gene cobD, UniProt P21634
  Location: Cell membrane; Multi-pass membrane protein
  Function: Converts cobyric acid to cobinamide by the addition of aminopropanol on the F carboxylic group.
Member: Protein CobE, gene cobE, UniProt P21635
Member: Cobyric acid synthase, gene cobQ, UniProt P29932
  Function: Catalyzes amidations at positions B, D, E, and G on adenosylcobyrinic A,C-diamide. NH(2) groups are provided by glutamine, and one molecule of ATP is hydrogenolyzed for each amidation.

Sub-pathway: precorrin-2 from uroporphyrinogen III
Step 1 of 1: Uroporphyrinogen-III C-methyltransferase, gene cobA, UniProt P21631, EC 2.1.1.107
  uroporphyrinogen III + 2 S-adenosyl-L-methionine => precorrin-2 + 2 S-adenosyl-L-homocysteine + H(+) [RHEA:32459] PMID:2546914
  uroporphyrinogen III + S-adenosyl-L-methionine => precorrin-1 + S-adenosyl-L-homocysteine + H(+) [RHEA:19089] PMID:2546914
  precorrin-1 + S-adenosyl-L-methionine => precorrin-2 + S-adenosyl-L-homocysteine [RHEA:21972] PMID:2546914
  Regulation: S-adenosylhomocysteine is an extremely powerful competitive inhibitor of the uroporphyrinogen III methylation. SUMT exhibits a substrate inhibition phenomenon at uroporphyrinogen III concentrations above 2 uM; this property might play a regulatory role in cobalamin biosynthesis. The enzyme activity is completely insensitive to feedback inhibition by cobalamin and corrinoid intermediates.
  Evidence for the pathway: experimental (PMID:2546914)

Sub-pathway: cob(II)yrinate a,c-diamide from precorrin-2 (aerobic route)
Step 1 of 10: Precorrin-2 C(20)-methyltransferase, gene cobI, UniProt P21639, EC 2.1.1.130
  precorrin-2 + S-adenosyl-L-methionine = precorrin-3A + S-adenosyl-L-homocysteine + H(+) [RHEA:16841]
  Function: Methylates precorrin-2 at the C-20 position to produce precorrin-3A.
Step 2 of 10: Precorrin-3B synthase, gene cobG, UniProt P21637, EC 1.14.13.83
  precorrin-3A + NADH + O2 + 2 H(+) = precorrin-3B + NAD(+) + H2O [RHEA:17293]
Step 3 of 10: Precorrin-3B C(17)-methyltransferase, gene cobJ, UniProt P21640, EC 2.1.1.131
  precorrin-3B + S-adenosyl-L-methionine = precorrin-4 + S-adenosyl-L-homocysteine + 3 H(+) [RHEA:12761]
  Function: Methyltransferase that catalyzes the methylation of C-17 in precorrin-3B to form precorrin-4.
Step 4 of 10: Precorrin-4 C(11)-methyltransferase, gene cobM, UniProt P21922, EC 2.1.1.133
  precorrin-4 + S-adenosyl-L-methionine = precorrin-5 + S-adenosyl-L-homocysteine [RHEA:22012]
Step 5 of 10: Precorrin-6A synthase [deacetylating], gene cobF, UniProt P21636, EC 2.1.1.152
  precorrin-5 + S-adenosyl-L-methionine + H2O = precorrin-6A + acetate + S-adenosyl-L-homocysteine + 2 H(+) [RHEA:18261]
Step 6 of 10: Precorrin-6A reductase, gene cobK, UniProt P21920, EC 1.3.1.54
  precorrin-6B + NADP(+) = precorrin-6A + NADPH + 2 H(+) [RHEA:23408]
  Function: Catalyzes the reduction of the macrocycle of precorrin-6X into precorrin-6Y.
Step 7 of 10: Precorrin-6Y C(5,15)-methyltransferase [decarboxylating], gene cobL, UniProt P21921, EC 2.1.1.132
  precorrin-6B + 2 S-adenosyl-L-methionine = precorrin-8X + 2 S-adenosyl-L-homocysteine + CO2 + 3 H(+) [RHEA:17477]
Step 8 of 10: Precorrin-8X methylmutase, gene cobH, UniProt P21638, EC 5.4.99.61
  precorrin-8X + 3 H(+) = hydrogenobyrinate [RHEA:22512] PMID:1732194
  Function: Catalyzes the conversion of precorrin-8X to hydrogenobyrinate.
Step 9 of 10: Hydrogenobyrinate a,c-diamide synthase, gene cobB, UniProt P21632, EC 6.3.5.9
  hydrogenobyrinate + 2 L-glutamine + 2 ATP + 2 H2O = hydrogenobyrinate a,c-diamide + 2 L-glutamate + 2 ADP + 2 phosphate + 2 H(+) [RHEA:12544] PMID:2172209
  Cofactors: Mg(2+)
  Evidence for the pathway: curator inference
Step 10 of 10: Aerobic cobaltochelatase subunit CobN, gene cobN, UniProt P29929, EC 6.6.1.2
  hydrogenobyrinate a,c-diamide + Co(2+) + ATP + H2O = cob(II)yrinate a,c diamide + ADP + phosphate + 5 H(+) [RHEA:15341]
  Location: Cytoplasm
  Function: Catalyzes cobalt insertion in the corrin ring.
Step 10 of 10: Aerobic cobaltochelatase subunit CobS, gene cobS, UniProt P29933, EC 6.6.1.2
  hydrogenobyrinate a,c-diamide + Co(2+) + ATP + H2O = cob(II)yrinate a,c diamide + ADP + phosphate + 5 H(+) [RHEA:15341]
  Location: Cytoplasm
  Function: Catalyzes cobalt insertion in the corrin ring.
Step 10 of 10: Aerobic cobaltochelatase subunit CobT, gene cobT, UniProt P29934, EC 6.6.1.2
  hydrogenobyrinate a,c-diamide + Co(2+) + ATP + H2O = cob(II)yrinate a,c diamide + ADP + phosphate + 5 H(+) [RHEA:15341]
  Location: Cytoplasm

Sub-pathway: adenosylcobalamin from cob(II)yrinate a,c-diamide
Step 2 of 7: Corrinoid adenosyltransferase, gene cobO, UniProt P29930, EC 2.5.1.17
  2 cob(II)yrinate a,c diamide + reduced [electron-transfer flavoprotein] + 2 ATP = 2 adenosylcob(III)yrinate a,c-diamide + 2 triphosphate + oxidized [electron-transfer flavoprotein] + 3 H(+) [RHEA:11528]
  2 cob(II)alamin + reduced [electron-transfer flavoprotein] + 2 ATP = 2 adenosylcob(III)alamin + 2 triphosphate + oxidized [electron-transfer flavoprotein] + 3 H(+) [RHEA:28671]
  Cofactors: Mn(2+)
  Location: Cytoplasm
  Function: Required for both de novo synthesis of the corrin ring for the assimilation of exogenous corrinoids. Participates in the adenosylation of a variety of incomplete and complete corrinoids (By similarity).
Step 5 of 7: Bifunctional adenosylcobalamin biosynthesis protein CobP, gene cobP, UniProt P29931, EC 2.7.1.156, 2.7.7.62
  adenosylcob(III)inamide + GTP = adenosylcob(III)inamide phosphate + GDP + H(+) [RHEA:15765]
  adenosylcob(III)inamide + ATP = adenosylcob(III)inamide phosphate + ADP + H(+) [RHEA:15769]
  adenosylcob(III)inamide phosphate + GTP + H(+) = adenosylcob(III)inamide-GDP + diphosphate [RHEA:22712]
Step 6 of 7: Bifunctional adenosylcobalamin biosynthesis protein CobP, gene cobP, UniProt P29931, EC 2.7.1.156, 2.7.7.62
  adenosylcob(III)inamide + GTP = adenosylcob(III)inamide phosphate + GDP + H(+) [RHEA:15765]
  adenosylcob(III)inamide + ATP = adenosylcob(III)inamide phosphate + ADP + H(+) [RHEA:15769]
  adenosylcob(III)inamide phosphate + GTP + H(+) = adenosylcob(III)inamide-GDP + diphosphate [RHEA:22712]
Step 7 of 7: Adenosylcobinamide-GDP ribazoletransferase, gene cobV, UniProt P29936, EC 2.7.8.26
  alpha-ribazole + adenosylcob(III)inamide-GDP = adenosylcob(III)alamin + GMP + H(+) [RHEA:16049] PMID:1917841
  alpha-ribazole 5'-phosphate + adenosylcob(III)inamide-GDP = adenosylcob(III)alamin 5'-phosphate + GMP + H(+) [RHEA:23560] PMID:1917841
  Cofactors: Mg(2+)
  Location: Cell inner membrane; Multi-pass membrane protein
  Function: Joins adenosylcobinamide-GDP and alpha-ribazole to generate adenosylcobalamin (Ado-cobalamin). Also synthesizes adenosylcobalamin 5'-phosphate from adenosylcobinamide-GDP and alpha-ribazole 5'-phosphate.
